tenellin biosynthesis

Organisms with evidence: Beauveria bassiana
Source: MetaCyc
The source copy stores no step order; order and directions below are inferred from shared metabolites.

Identifier: PWY-7561
Pathway class: Polyketide Biosynthesis
Expected taxonomic range: Fungi

Reaction steps:
1. 2 S-adenosyl-L-methionine + 4 malonyl-CoA + acetyl-CoA + a soluble [acyl-carrier protein] + 4 NADPH + 6 H+ => a 6,8-dimethyl-3-oxo-4,6-decadienoyl-[acp] + 2 S-adenosyl-L-homocysteine + 5 coenzyme A + 4 CO2 + 3 H2O + 4 NADP+ (EC 2.3.1.-; RXN-15885)
   enzyme: pretenellin A pentaketide synthase [Beauveria bassiana], encoded by tenS, tenC
   follows step 2
2. a 6,8-dimethyl-3-oxo-4,6-decadienoyl-[acp] + L-tyrosine + ATP => pretenellin A + a soluble [acyl-carrier protein] + 2 H+ + AMP + diphosphate (EC 6.3.2.-; RXN-15883)
   enzyme: tenellin synthetase [Beauveria bassiana], encoded by tenS
3. pretenellin A + a reduced [NADPH-hemoprotein reductase] + oxygen + H+ => pretenellin B + an oxidized [NADPH-hemoprotein reductase] + 2 H2O (EC 1.14.19.-; RXN-15886)
   enzyme: pretenellin A oxidase [Beauveria bassiana], encoded by TenA
4. pretenellin B + a reduced [NADPH-hemoprotein reductase] + oxygen => tenellin + an oxidized [NADPH-hemoprotein reductase] + H2O + H+ (EC 1.14.14.-; RXN-15887)
   enzyme: pretenellin B N-monooxygenase, gene not recorded
   enzyme: pretenellin B N-monooxygenase [Beauveria bassiana], encoded by TenB

Genes (4): tenS, tenC, TenA, TenB
